# STARD8, StAR-related lipid transfer (START) domain containing 8 (Homo sapiens)

Lipid-related gene in the LIPID MAPS Proteome Database (LMP006730). Gene ID 9754. UniProt Q92502.

Synonyms: ARHGAP38; DLC3; STARTGAP3
Map Location: Xq13.1
Summary: This gene encodes a member of a subfamily of Rho GTPase activating proteins that contain a steroidogenic acute regulatory protein related lipid transfer domain. The encoded protein localizes to focal adhesions and may be involved in regulating cell morphology. This protein may also function as a tumor suppressor. [provided by RefSeq, Mar 2010]
Function: Accelerates GTPase activity of RHOA and CDC42, but not RAC1. Stimulates the hydrolysis of phosphatidylinositol 4,5- bisphosphate by PLCD1.
Similarity: Contains 1 Rho-GAP domain. {ECO
Similarity: Contains 1 START domain. {ECO
Subcellular Location: Cell junction, focal adhesion .
Subunit: Binds both the SH2 and PTB domains of TNS1.
Tissue Specificity: Widely expressed with highest levels in kidney, lung and placenta.
Reactome pathways: Rho GTPase cycle; Signaling by Rho GTPases; Signal Transduction
GO function: GTPase activator activity (IEA); lipid binding (IEA)
GO process: regulation of small GTPase mediated signal transduction (TAS); small GTPase mediated signal transduction (TAS)
GO component: cell junction (IEA); cytosol (TAS)
Domains: Rho GTPase activation protein; Rho GTPase-activating protein domain; START-like domain; START_lipid-bd_dom